Caption: Ligand binding to an EGFR/HER2 heterodimer causes the activation of signalling pathways via the phosphorylation of the tyrosine kinase domain of the intracellular HER2 molecule. The HER2 homodimer is constitutively activated. The RAS/MAPK and PI3K/Akt pathways are activated which culminates in the activation of important downstream effectors and transcription factors (TF). Ultimately this signalling can alter transcription and modulate gene expression, impacting upon many important cellular functions. Epithelial to mesenchymal transition is denoted as EMT. PTEN is an important inhibitor of the PI3K/Akt pathway. Arrows indicate signalling.
Paper: HER2 splice variants in breast cancer: investigating their impact on diagnosis and treatment outcomes. Vic Hart, et al. Oncotarget. 2020 Nov 17;11(46):4338-4357. PMC7679030, F2
Pathway figure: HER2 splice variants in breast cancer: investigating their impact on diagnosis and treatment outcomes
